Organism: Homo sapiens
Category: Drug Action

## Proteins
Multidrug resistance-associated protein 4 (ABCC4, O15439); Solute carrier organic anion transporter family member 1B1 (SLCO1B1, Q9Y6L6); Liver carboxylesterase 1 (CES1, P23141)

## Compounds and other labels in the diagram
Calcium; Carboxylate; Liver; Manganese; N-Acetylneuraminic acid; Oseltamivir; Protein; Sialic acid

## Summary
Oseltamivir is a pro-drug neuraminidase inhibitor used in the prophylaxis and treatment of influenza A (including pandemic H1N1) and B. Oseltamivir is extensively converted to the active metabolite oseltamivir caboxylate, by liver esterases. Viral neuraminidase enzymes are glycoproteins found on the virion surface which are important in the viral release from infected cells in order to further spread the virus in the body. Viral Neuraminidase helps viruses to be released from the plasma membrane of the host cell after budding by cleaving terminal sialic acid resides from glycan structures on the surface of the infected cell. It is also important in viral entry into uninfected cells. Both the inhibition of entry and release reduces viral shedding and infectivity.

## References
PMID 12821478, PMID 17016423, PMID 17139284, PMID 15709056, PMID 12791735, PMID 17707775, PMID 12435681, PMID 29126136, PMID 1918003, PMID 8218228, PMID 8406473, PMID 18300232, PMID 9661885, PMID 12105214, PMID 10358072, PMID 10601278, PMID 10644574

Pathway: Oseltamivir Action Pathway (SMP0125983, PW127556)